Causal activity model. Organism: Saccharomyces cerevisiae S288C.

1. protein methylesterase activity, enabled by PPE1 [mutant phenotype: PMID 11060018]
   input: PPH21 [PMID 11060018]; PPH22 [PMID 11060018]
   occurs in: mitochondrial small ribosomal subunit [PMID 9151978]
   part of: C-terminal protein demethylation [PMID 11060018]

Gene products: PPE1, PPH21, PPH22

Model: methylesterase PPE1 Scer